Organism: Homo sapiens
Source: PhosphoSitePlus regulatory sites

Modified sites with a known effect (3):
- T22 phosphorylation: RSEGEEKtLTGDVKT | function: phosphorylation | process: carcinogenesis, induced; cell growth, induced | PMID 35366279
- T190 phosphorylation: RVFYKIDtASPLNPE | domain UQ_con | function: receptor internalization, induced; intracellular localization; phosphorylation | process: endocytosis, induced | note: enhanced phosphorylation of JNK, p38 and EGFR | PMID 21777610
- S237 phosphorylation: IEDPYAIsFSPWNPS | function: phosphorylation | process: carcinogenesis, induced; cell growth, induced | PMID 35366279

Protein: AKTIP (AKT interacting protein)
Protein type: Apoptosis; Membrane protein, peripheral; Vesicle
UniProt: Q9H8T0
